fraxetin
Homo sapiens, Comparative Toxicogenomics Database, MeSH C105671

Fraxetin results in decreased expression of protein:
- BCL2, MKI67 (PMID 37867445)
- BAX (PMID 15996779)

Fraxetin results in decreased phosphorylation of protein:
- AKT1, MAPK8 (PMID 37867445)

Fraxetin results in decreased activity of protein:
- CASP3, CASP9 (PMID 15996779)

Fraxetin results in increased cleavage of protein:
- CASP3, PARP1 (PMID 37867445)

Fraxetin results in increased expression of mRNA:
- BAX (PMID 37867445)

Fraxetin results in increased expression of protein:
- BAX (PMID 37867445)

Fraxetin results in decreased expression of mRNA:
- BCL2 (PMID 37867445)

Fraxetin affects the localization of protein:
- CYCS (PMID 15996779)

Interactions in context:
- fraxetin inhibits the reaction [Rotenone results in increased expression of and results in increased activity of CAT protein] (PMID 15904944)
- fraxetin inhibits the reaction [[Tetradecanoylphorbol Acetate co-treated with Calcimycin] results in increased expression of IL6 mRNA] (PMID 30496664)
- fraxetin inhibits the reaction [Rotenone results in increased expression of and results in increased activity of SOD2 protein] (PMID 15904944)
- fraxetin inhibits the reaction [[Tetradecanoylphorbol Acetate co-treated with Calcimycin] results in increased expression of TNF mRNA] (PMID 30496664)

Effects on cell and tissue processes:
- fraxetin inhibits the reaction [Rotenone results in increased apoptotic DNA fragmentation], in Brain, Cell Line, Tumor (PMID 15120578)
- fraxetin inhibits the reaction [Rotenone results in increased apoptotic process], in Brain, Cell Line, Tumor (PMID 15120578)
- fraxetin results in increased apoptotic process, in Urinary Bladder, Cell Line, Tumor (PMID 37867445)
- fraxetin results in decreased cell population proliferation, in Urinary Bladder, Cell Line, Tumor (PMID 37867445)
- [fraxetin results in decreased cell population proliferation] which results in decreased expression of MKI67 protein, in Urinary Bladder, Cell Line, Tumor (PMID 37867445)
- fraxetin results in decreased cellular metabolic process, in Urinary Bladder, Cell Line, Tumor (PMID 37867445)
- fraxetin inhibits the reaction [[Tetradecanoylphorbol Acetate co-treated with Calcimycin] results in increased histamine secretion by mast cell], in Mast Cells, Cell Line (PMID 30496664)
- fraxetin inhibits the reaction [Rotenone results in increased response to oxidative stress], in Neurons, Cell Line (PMID 15904944)
- fraxetin inhibits the reaction [Rotenone results in increased response to oxidative stress], in Brain, Cell Line, Tumor (PMID 15120578)
